Participants:
- succinate [succinate(2−)] (outside): CHEBI:30031; formula C4H4O4, charge -2; SMILES O=C([O-])CCC(=O)[O-]
- phosphate [hydrogenphosphate] (inside): CHEBI:43474; formula HO4P, charge -2; SMILES O=P([O-])([O-])O
- succinate [succinate(2−)] (inside): CHEBI:30031; formula C4H4O4, charge -2; SMILES O=C([O-])CCC(=O)[O-]
- phosphate [hydrogenphosphate] (outside): CHEBI:43474; formula HO4P, charge -2; SMILES O=P([O-])([O-])O
Reaction SMILES (left to right): O=C([O-])CCC(=O)[O-].O=P([O-])([O-])O>>O=C([O-])CCC(=O)[O-].O=P([O-])([O-])O
Status: approved, transport across a membrane, chemically balanced.

Enzymes curated in Swiss-Prot (4 proteins, 4 organisms):
- Caenorhabditis elegans: slc-25a10, Mitochondrial dicarboxylate carrier (G5EE96; experimental; PMID:9733776)
- Rattus norvegicus (Rat): Slc25a10, Mitochondrial dicarboxylate carrier (O89035; experimental; PMID:3355813, PMID:9733776)
- Homo sapiens (Human): SLC25A10, Mitochondrial dicarboxylate carrier (Q9UBX3; by similarity)
- Mus musculus (Mouse): Slc25a10, Mitochondrial dicarboxylate carrier (Q9QZD8; by similarity)

Literature: PMID:3355813

These participants make up RHEA:71627: succinate(out) + phosphate(in) = succinate(in) + phosphate(out)
